Acetic Acid (part 1 of 2)
Rattus norvegicus, Comparative Toxicogenomics Database, MeSH D019342

Acetic Acid results in increased expression of protein:
- Il18, Nlrp3, Tnfrsf1a (PMID 35595039)
- Casp3, Ptgs2 (PMID 29187079)
- Il1b, Tnf (PMID 11376495)
- Il6, Tgfb1 (PMID 30594690)
- Mpo, Tlr4 (PMID 37414241)
- Aqp4 (PMID 18406487)
- Bax (PMID 29518435)
- Casp1 (PMID 30408459)
- Crp (PMID 26276312)
- Icam1 (PMID 32045587)
- Met (PMID 11891194)
- Nos2 (PMID 8698225)
- Pcna (PMID 18853145)
- Rela (PMID 23810507)

Acetic Acid results in increased expression of mRNA:
- Bax, Casp3, Il1b, Mapk14, Nos2, Vegfa (PMID 29518435)
- Mir21, Mir210, Ptgs2, Tgfb1 (PMID 26276312)
- Mtor, Socs3 (PMID 35122774)
- Nfkbia, Rela (PMID 30594690)
- Met (PMID 11891194)
- Mmp9 (PMID 23933360)
- Nlrp3 (PMID 30408459)

Acetic Acid results in decreased expression of mRNA:
- Bcl2, Cat, Gpx1, Gsr, Nfe2l2, Sod2 (PMID 29518435)
- Dusp1, Nr0b2, Ppargc1a, Sirt1 (PMID 35122774)
- Hmox1 (PMID 30594690)
- Mir223 (PMID 35595039)

Acetic Acid results in increased phosphorylation of protein:
- Mapk1, Mapk3, Mapk8 (PMID 32045587)
- Jak2, Stat3 (PMID 35122774)
- Akt1 (PMID 37414241)
- Rela (PMID 30594690)

Acetic Acid results in decreased expression of protein:
- Il10, Nfkbia (PMID 30594690)
- Bcl2 (PMID 29518435)
- Gstm1 (PMID 37414241)
- Nampt (PMID 23810507)
- Pparg (PMID 32045587)

Acetic Acid results in increased expression of:
- Il1b, Il6, Nos2, Ptgs2, Tnf (PMID 10898763)
- Hgf (PMID 11891194)

Acetic Acid results in increased cleavage of protein:
- Casp1 (PMID 35595039)
- Casp3 (PMID 37414241)

Acetic Acid results in decreased activity of protein:
- Cat (PMID 21463646)
- Gsr (PMID 29518435)

Acetic Acid results in increased activity of protein:
- Cat (PMID 31095933)
- Mpo (PMID 23810507)

Acetic Acid results in decreased secretion of protein:
- Adipoq (PMID 37414241)

Acetic Acid results in increased activity of:
- Mapk1 (PMID 11891194)

Interactions in context:
- mirabegron inhibits the reaction [Acetic Acid results in decreased secretion of ADIPOQ protein] (PMID 37414241)
- mirabegron inhibits the reaction [Acetic Acid results in increased phosphorylation of AKT1 protein] (PMID 37414241)
- Mesalamine inhibits the reaction [Acetic Acid results in increased expression of BAX mRNA] (PMID 29518435)
- Olmesartan Medoxomil inhibits the reaction [Acetic Acid results in increased expression of BAX protein] (PMID 30594690)
- Plant Extracts inhibits the reaction [Acetic Acid results in increased expression of BAX mRNA] (PMID 29518435)
- Plant Extracts inhibits the reaction [Acetic Acid results in increased expression of BAX protein] (PMID 29518435)
- Mesalamine inhibits the reaction [Acetic Acid results in decreased expression of BCL2 mRNA] (PMID 29518435)
- Olmesartan Medoxomil inhibits the reaction [Acetic Acid results in decreased expression of BCL2 protein] (PMID 30594690)
- Plant Extracts inhibits the reaction [Acetic Acid results in decreased expression of BCL2 mRNA] (PMID 29518435)
- Plant Extracts inhibits the reaction [Acetic Acid results in decreased expression of BCL2 protein] (PMID 29518435)
- Plant Extracts inhibits the reaction [Acetic Acid results in increased cleavage of CASP1 protein] (PMID 35595039)
- Simvastatin inhibits the reaction [Acetic Acid results in increased expression of CASP1 protein] (PMID 30408459)
- Sulfasalazine inhibits the reaction [Acetic Acid results in increased cleavage of CASP1 protein] (PMID 35595039)
- Sulfasalazine inhibits the reaction [Acetic Acid results in increased expression of CASP1 protein] (PMID 30408459)
- Diosmin inhibits the reaction [Acetic Acid results in increased expression of CASP3 protein] (PMID 29187079)
- Gliclazide inhibits the reaction [Acetic Acid results in increased expression of CASP3 protein] (PMID 32045587)
- Mesalamine inhibits the reaction [Acetic Acid results in increased expression of CASP3 mRNA] (PMID 29518435)
- mirabegron inhibits the reaction [Acetic Acid results in increased cleavage of CASP3 protein] (PMID 37414241)
- Olmesartan Medoxomil inhibits the reaction [Acetic Acid results in increased expression of CASP3 protein] (PMID 30594690)
- Plant Extracts inhibits the reaction [Acetic Acid results in increased expression of CASP3 mRNA] (PMID 29518435)
- Plant Extracts inhibits the reaction [Acetic Acid results in increased expression of CASP3 protein] (PMID 29518435)
- Sulfasalazine inhibits the reaction [Acetic Acid results in increased expression of CASP3 protein] (PMID 29187079)
- dimethyl sulfone inhibits the reaction [Acetic Acid results in decreased activity of CAT protein] (PMID 21463646)
- Eugenol inhibits the reaction [Acetic Acid results in increased activity of CAT protein] (PMID 33245926)
- Hesperidin inhibits the reaction [Acetic Acid results in increased activity of CAT protein] (PMID 31095933)
- mirabegron inhibits the reaction [Acetic Acid results in decreased activity of CAT protein] (PMID 37414241)
- Olmesartan Medoxomil inhibits the reaction [Acetic Acid results in decreased activity of CAT protein] (PMID 30594690)
- Omeprazole inhibits the reaction [Acetic Acid results in increased activity of CAT protein] (PMID 33245926)
- Plant Extracts inhibits the reaction [Acetic Acid results in decreased activity of CAT protein] (PMID 29518435)
- Plant Extracts inhibits the reaction [Acetic Acid results in decreased expression of CAT mRNA] (PMID 29518435)
- taxifolin inhibits the reaction [Acetic Acid results in increased activity of CAT protein] (PMID 33741339)
- Thioctic Acid inhibits the reaction [Acetic Acid results in decreased activity of CAT protein] (PMID 26276312)
- Cyclosporine inhibits the reaction [Thioctic Acid inhibits the reaction [Acetic Acid results in increased expression of CRP protein]] (PMID 26276312)
- Olmesartan Medoxomil inhibits the reaction [Acetic Acid results in increased expression of CRP protein] (PMID 30594690)
- Thioctic Acid inhibits the reaction [Acetic Acid results in increased expression of CRP protein] (PMID 26276312)
- Linagliptin inhibits the reaction [Acetic Acid results in decreased expression of DUSP1 mRNA] (PMID 35122774)
- Mesalamine inhibits the reaction [Acetic Acid results in decreased expression of DUSP1 mRNA] (PMID 35122774)
- Plant Extracts inhibits the reaction [Acetic Acid results in decreased expression of GPX1 mRNA] (PMID 29518435)
- Plant Extracts inhibits the reaction [Acetic Acid results in decreased activity of GSR protein] (PMID 29518435)
- Plant Extracts inhibits the reaction [Acetic Acid results in decreased expression of GSR mRNA] (PMID 29518435)
- mirabegron inhibits the reaction [Acetic Acid results in decreased expression of GSTM1 protein] (PMID 37414241)
- Olmesartan Medoxomil inhibits the reaction [Acetic Acid results in decreased expression of HMOX1 mRNA] (PMID 30594690)
- [Plant Extracts co-treated with Acetic Acid] results in increased expression of HMOX1 mRNA (PMID 29518435)
- Gliclazide inhibits the reaction [Acetic Acid results in increased expression of ICAM1 protein] (PMID 32045587)
- Gliclazide inhibits the reaction [Acetic Acid results in decreased expression of IL10 protein] (PMID 32045587)
- Linagliptin inhibits the reaction [Acetic Acid results in decreased expression of IL10 protein] (PMID 35122774)
- Mesalamine inhibits the reaction [Acetic Acid results in decreased expression of IL10 protein] (PMID 35122774)
- Olmesartan Medoxomil inhibits the reaction [Acetic Acid results in decreased expression of IL10 protein] (PMID 30594690)
- Plant Extracts inhibits the reaction [Acetic Acid results in increased expression of IL18 protein] (PMID 35595039)
- Sulfasalazine inhibits the reaction [Acetic Acid results in increased expression of IL18 protein] (PMID 35595039)
- Aspirin promotes the reaction [Acetic Acid results in increased expression of IL1B protein] (PMID 11376495)
- dimethyl sulfone inhibits the reaction [Acetic Acid results in increased expression of IL1B protein] (PMID 21463646)
- huperzine A inhibits the reaction [Acetic Acid results in increased expression of IL1B protein] (PMID 23810507)
- Indomethacin promotes the reaction [Acetic Acid results in increased expression of IL1B protein] (PMID 11376495)
- Mesalamine inhibits the reaction [Acetic Acid results in increased expression of IL1B mRNA] (PMID 29518435)
- Mesalamine inhibits the reaction [Acetic Acid results in increased expression of IL1B protein] (PMID 29518435)
- N-(2-cyclohexyloxy-4-nitrophenyl)methanesulfonamide promotes the reaction [Acetic Acid results in increased expression of IL1B protein] (PMID 11376495)
- Nicotine inhibits the reaction [Acetic Acid results in increased expression of IL1B protein] (PMID 23810507)
- Olmesartan Medoxomil inhibits the reaction [Acetic Acid results in increased expression of IL1B protein] (PMID 30594690)
- Plant Extracts inhibits the reaction [Acetic Acid results in increased expression of IL1B mRNA] (PMID 29518435)
- Plant Extracts inhibits the reaction [Acetic Acid results in increased expression of IL1B protein] (PMID 29518435, 35595039)
- Resveratrol promotes the reaction [Acetic Acid results in increased expression of IL1B protein] (PMID 11376495)
- rofecoxib promotes the reaction [Acetic Acid results in increased expression of IL1B protein] (PMID 11376495)
- sangre de grado inhibits the reaction [Acetic Acid results in increased expression of IL1B] (PMID 10898763)
- Simvastatin inhibits the reaction [Acetic Acid results in increased expression of IL1B protein] (PMID 30408459)
- Sulfasalazine inhibits the reaction [Acetic Acid results in increased expression of IL1B protein] (PMID 30408459, 35595039)
- Gliclazide inhibits the reaction [Acetic Acid results in increased expression of IL6 protein] (PMID 32045587)
- Linagliptin inhibits the reaction [Acetic Acid results in increased expression of IL6 protein] (PMID 35122774)
- Mesalamine inhibits the reaction [Acetic Acid results in increased expression of IL6 protein] (PMID 35122774)
- Olmesartan Medoxomil inhibits the reaction [Acetic Acid results in increased expression of IL6 protein] (PMID 30594690)
- sangre de grado inhibits the reaction [Acetic Acid results in increased expression of IL6] (PMID 10898763)
- Linagliptin inhibits the reaction [Acetic Acid results in increased phosphorylation of JAK2 protein] (PMID 35122774)
- Mesalamine inhibits the reaction [Acetic Acid results in increased phosphorylation of JAK2 protein] (PMID 35122774)
- Acetic Acid promotes the reaction [Urethane results in increased activity of MAPK1 protein] (PMID 12951195)
- Celecoxib inhibits the reaction [Acetic Acid results in increased activity of MAPK1] (PMID 11891194)
- [Ether co-treated with Acetic Acid] results in increased activity of MAPK1 protein (PMID 12951195)
- [Ether co-treated with Acetic Acid] results in increased expression of MAPK1 protein modified form (PMID 15791581)
- [Ether co-treated with Acetic Acid] results in increased phosphorylation of and results in increased activity of MAPK1 protein (PMID 15791581)
- Gliclazide inhibits the reaction [Acetic Acid results in increased phosphorylation of MAPK1 protein] (PMID 32045587)
- Mesalamine inhibits the reaction [Acetic Acid results in increased expression of MAPK14 mRNA] (PMID 29518435)
- Plant Extracts inhibits the reaction [Acetic Acid results in increased expression of MAPK14 mRNA] (PMID 29518435)
- Acetic Acid promotes the reaction [Urethane results in increased activity of MAPK3 protein] (PMID 12951195)
- [Ether co-treated with Acetic Acid] results in increased activity of MAPK3 protein (PMID 12951195)
- [Ether co-treated with Acetic Acid] results in increased expression of MAPK3 protein modified form (PMID 15791581)
- [Ether co-treated with Acetic Acid] results in increased phosphorylation of and results in increased activity of MAPK3 protein (PMID 15791581)
- Gliclazide inhibits the reaction [Acetic Acid results in increased phosphorylation of MAPK3 protein] (PMID 32045587)
- Gliclazide inhibits the reaction [Acetic Acid results in increased phosphorylation of MAPK8 protein] (PMID 32045587)
- Celecoxib inhibits the reaction [Acetic Acid results in increased expression of MET mRNA] (PMID 11891194)
- Celecoxib inhibits the reaction [Acetic Acid results in increased expression of MET protein] (PMID 11891194)
- Cyclosporine inhibits the reaction [Thioctic Acid promotes the reaction [Acetic Acid results in increased expression of MIR21 mRNA]] (PMID 26276312)
- Cyclosporine promotes the reaction [Acetic Acid results in increased expression of MIR21 mRNA] (PMID 26276312)
- Thioctic Acid promotes the reaction [Acetic Acid results in increased expression of MIR21 mRNA] (PMID 26276312)
- [Cyclosporine co-treated with Thioctic Acid] promotes the reaction [Acetic Acid results in increased expression of MIR210 mRNA] (PMID 26276312)
- Cyclosporine inhibits the reaction [Acetic Acid results in increased expression of MIR210 mRNA] (PMID 26276312)
- Thioctic Acid inhibits the reaction [Acetic Acid results in increased expression of MIR210 mRNA] (PMID 26276312)
- Thioctic Acid inhibits the reaction [Cyclosporine inhibits the reaction [Acetic Acid results in increased expression of MIR210 mRNA]] (PMID 26276312)
- Plant Extracts inhibits the reaction [Acetic Acid results in decreased expression of MIR223 mRNA] (PMID 35595039)
- Sulfasalazine inhibits the reaction [Acetic Acid results in decreased expression of MIR223 mRNA] (PMID 35595039)
- [Zinc binds to Curcumin] inhibits the reaction [Acetic Acid results in increased expression of MMP9 mRNA] (PMID 23933360)
- Diosmin inhibits the reaction [Acetic Acid results in increased activity of MPO protein] (PMID 29187079)
- Eugenol inhibits the reaction [Acetic Acid results in increased activity of MPO protein] (PMID 33245926)
- Gliclazide inhibits the reaction [Acetic Acid results in increased activity of MPO protein] (PMID 32045587)
- Hesperidin inhibits the reaction [Acetic Acid results in increased activity of MPO protein] (PMID 31095933)
- Mesalamine inhibits the reaction [Acetic Acid results in increased activity of MPO protein] (PMID 29518435)
- mirabegron inhibits the reaction [Acetic Acid results in increased expression of MPO protein] (PMID 37414241)
- Nicotine inhibits the reaction [Acetic Acid results in increased activity of MPO protein] (PMID 23810507)
- Olmesartan Medoxomil inhibits the reaction [Acetic Acid results in increased activity of MPO protein] (PMID 30594690)
- Omeprazole inhibits the reaction [Acetic Acid results in increased activity of MPO protein] (PMID 31095933, 33245926)
- Plant Extracts inhibits the reaction [Acetic Acid results in increased activity of MPO protein] (PMID 29518435)
- Sulfasalazine inhibits the reaction [Acetic Acid results in increased activity of MPO protein] (PMID 29187079)
- taxifolin inhibits the reaction [Acetic Acid results in increased activity of MPO protein] (PMID 33741339)
- Linagliptin inhibits the reaction [Acetic Acid results in increased expression of MTOR mRNA] (PMID 35122774)
- Mesalamine inhibits the reaction [Acetic Acid results in increased expression of MTOR mRNA] (PMID 35122774)
- Nicotine inhibits the reaction [Acetic Acid results in decreased expression of NAMPT protein] (PMID 23810507)
- Olmesartan Medoxomil inhibits the reaction [Acetic Acid results in decreased expression of NFE2L2 mRNA] (PMID 30594690)
- Plant Extracts inhibits the reaction [Acetic Acid results in decreased expression of NFE2L2 mRNA] (PMID 29518435)
- Olmesartan Medoxomil inhibits the reaction [Acetic Acid results in decreased expression of NFKBIA protein] (PMID 30594690)
- Olmesartan Medoxomil inhibits the reaction [Acetic Acid results in increased expression of NFKBIA mRNA] (PMID 30594690)
- Plant Extracts inhibits the reaction [Acetic Acid results in increased expression of NLRP3 protein] (PMID 35595039)
- Simvastatin inhibits the reaction [Acetic Acid results in increased expression of NLRP3 mRNA] (PMID 30408459)
- Sulfasalazine inhibits the reaction [Acetic Acid results in increased expression of NLRP3 mRNA] (PMID 30408459)
- Sulfasalazine inhibits the reaction [Acetic Acid results in increased expression of NLRP3 protein] (PMID 35595039)
- Mesalamine inhibits the reaction [Acetic Acid results in increased expression of NOS2 mRNA] (PMID 29518435)
- Plant Extracts inhibits the reaction [Acetic Acid results in increased expression of NOS2 mRNA] (PMID 29518435)
- sangre de grado inhibits the reaction [Acetic Acid results in increased expression of NOS2] (PMID 10898763)
- Linagliptin inhibits the reaction [Acetic Acid results in decreased expression of NR0B2 mRNA] (PMID 35122774)
- Mesalamine inhibits the reaction [Acetic Acid results in decreased expression of NR0B2 mRNA] (PMID 35122774)
- [Famotidine co-treated with Indomethacin] promotes the reaction [Acetic Acid results in increased expression of PCNA protein] (PMID 18853145, 19251492)
- Famotidine promotes the reaction [Acetic Acid results in increased expression of PCNA protein] (PMID 18853145, 19251492)
- [Omeprazole co-treated with Indomethacin] promotes the reaction [Acetic Acid results in increased expression of PCNA protein] (PMID 19251492)
- Omeprazole promotes the reaction [Acetic Acid results in increased expression of PCNA protein] (PMID 19251492)
- [Pantoprazole co-treated with Indomethacin] promotes the reaction [Acetic Acid results in increased expression of PCNA protein] (PMID 18853145)
- Pantoprazole promotes the reaction [Acetic Acid results in increased expression of PCNA protein] (PMID 18853145)
- POR protein results in increased metabolism of Acetic Acid analog (PMID 21933969)
- Gliclazide inhibits the reaction [Acetic Acid results in decreased expression of PPARG protein] (PMID 32045587)
- Linagliptin inhibits the reaction [Acetic Acid results in decreased expression of PPARGC1A mRNA] (PMID 35122774)
- Mesalamine inhibits the reaction [Acetic Acid results in decreased expression of PPARGC1A mRNA] (PMID 35122774)
- [Cyclosporine co-treated with Thioctic Acid] promotes the reaction [Acetic Acid results in increased expression of PTGS2 mRNA] (PMID 26276312)
- Cyclosporine inhibits the reaction [Acetic Acid results in increased expression of PTGS2 mRNA] (PMID 26276312)
- Cyclosporine inhibits the reaction [Thioctic Acid inhibits the reaction [Acetic Acid results in increased expression of PTGS2 mRNA]] (PMID 26276312)
- Diosmin inhibits the reaction [Acetic Acid results in increased expression of PTGS2 protein] (PMID 29187079)
- Mesalamine inhibits the reaction [Acetic Acid results in increased expression of PTGS2 protein] (PMID 29518435)
- Plant Extracts inhibits the reaction [Acetic Acid results in increased expression of PTGS2 protein] (PMID 29518435)
- sangre de grado inhibits the reaction [Acetic Acid results in increased expression of PTGS2] (PMID 10898763)
- Simvastatin inhibits the reaction [Acetic Acid results in increased expression of PTGS2 protein] (PMID 30408459)
- Sulfasalazine inhibits the reaction [Acetic Acid results in increased expression of PTGS2 protein] (PMID 29187079, 30408459)
- Thioctic Acid inhibits the reaction [Acetic Acid results in increased expression of PTGS2 mRNA] (PMID 26276312)
- Thioctic Acid inhibits the reaction [Cyclosporine inhibits the reaction [Acetic Acid results in increased expression of PTGS2 mRNA]] (PMID 26276312)
- huperzine A inhibits the reaction [Acetic Acid results in increased expression of RELA protein] (PMID 23810507)
- Linagliptin inhibits the reaction [Acetic Acid results in increased expression of RELA protein] (PMID 35122774)
- Mesalamine inhibits the reaction [Acetic Acid results in increased expression of RELA protein] (PMID 35122774)
- mirabegron inhibits the reaction [Acetic Acid results in increased phosphorylation of RELA protein] (PMID 37414241)
- Nicotine inhibits the reaction [Acetic Acid results in increased expression of RELA protein] (PMID 23810507)
- Olmesartan Medoxomil inhibits the reaction [Acetic Acid results in increased expression of RELA mRNA] (PMID 30594690)
- Olmesartan Medoxomil inhibits the reaction [Acetic Acid results in increased expression of RELA protein] (PMID 30594690)
- Olmesartan Medoxomil inhibits the reaction [Acetic Acid results in increased phosphorylation of RELA protein] (PMID 30594690)
- [Omeprazole co-treated with Indomethacin] promotes the reaction [Acetic Acid results in increased expression of RELA protein] (PMID 19251492)
- Plant Extracts inhibits the reaction [Acetic Acid results in increased phosphorylation of RELA protein] (PMID 35595039)
- Sulfasalazine inhibits the reaction [Acetic Acid results in increased phosphorylation of RELA protein] (PMID 35595039)
- Linagliptin inhibits the reaction [Acetic Acid results in decreased expression of SIRT1 mRNA] (PMID 35122774)
- Mesalamine inhibits the reaction [Acetic Acid results in decreased expression of SIRT1 mRNA] (PMID 35122774)
- Acetic Acid inhibits the reaction [SLC16A1 protein results in increased transport of Benzoic Acid] (PMID 10714609)
- SLC16A1 protein results in increased import of Acetic Acid (PMID 10579682)
- Linagliptin inhibits the reaction [Acetic Acid results in increased expression of SOCS3 mRNA] (PMID 35122774)
- Mesalamine inhibits the reaction [Acetic Acid results in increased expression of SOCS3 mRNA] (PMID 35122774)
- Plant Extracts inhibits the reaction [Acetic Acid results in decreased expression of SOD2 mRNA] (PMID 29518435)
- Linagliptin inhibits the reaction [Acetic Acid results in increased phosphorylation of STAT3 protein] (PMID 35122774)
- Mesalamine inhibits the reaction [Acetic Acid results in increased phosphorylation of STAT3 protein] (PMID 35122774)
- Cyclosporine inhibits the reaction [Thioctic Acid promotes the reaction [Acetic Acid results in increased expression of TGFB1 mRNA]] (PMID 26276312)
